A pathway in Homo sapiens.

Steps of the pathway (the order is not curated; it follows the arrows of the diagram):
1. KE165: Activation, Long term AHR receptor driven direct and indirect gene expression changes is linked to [Aryl hydrocarbon receptor response to main mediators PAH and TCDD]
2. KE165: Activation, Long term AHR receptor driven direct and indirect gene expression changes is linked to [Aryl hydrocarbon receptor pathway]
3. KE165: Activation, Long term AHR receptor driven direct and indirect gene expression changes -> KE853: Changes/Inhibition, Cellular Homeostasis and Apoptosis
4. KE165: Activation, Long term AHR receptor driven direct and indirect gene expression changes -> KE139: N/A, Hepatotoxicity, Hepatopathy, including a constellation of observable effects
5. KE165: Activation, Long term AHR receptor driven direct and indirect gene expression changes -> KE854: Alterations, Cellular proliferation / hyperplasia
6. KE165: Activation, Long term AHR receptor driven direct and indirect gene expression changes -> KE856: Formation, Hepatocellular and Bile duct tumors
7. KE853: Changes/Inhibition, Cellular Homeostasis and Apoptosis is linked to [Apoptosis modulation and signaling]
8. KE853: Changes/Inhibition, Cellular Homeostasis and Apoptosis is linked to [Apoptosis]
9. KE853: Changes/Inhibition, Cellular Homeostasis and Apoptosis -> KE139: N/A, Hepatotoxicity, Hepatopathy, including a constellation of observable effects
10. KE139: N/A, Hepatotoxicity, Hepatopathy, including a constellation of observable effects -> KE854: Alterations, Cellular proliferation / hyperplasia
11. KE854: Alterations, Cellular proliferation / hyperplasia is linked to [Cell cycle]
12. KE854: Alterations, Cellular proliferation / hyperplasia is linked to [Hallmark of cancer: sustaining proliferative signaling]
13. KE854: Alterations, Cellular proliferation / hyperplasia -> KE856: Formation, Hepatocellular and Bile duct tumors
14. KE856: Formation, Hepatocellular and Bile duct tumors is linked to [ncRNAs in Wnt signaling in hepatocellular carcinoma]

This is the pathway: Sustained AhR activation leading to rodent liver tumours
Organism: Homo sapiens. WikiPathways WP5657.
Classified as: liver disease pathway; hepatic oval stem cell; intrahepatic cholangiocyte

Molecular Adverse Outcome Pathway for AOP 41, "Sustained AhR Activation leading to Rodent Liver Tumours". Key Event nodes and the relationships between them are from AOP-Wiki RDF 97191db (2026-08-01); the green pathway nodes are the molecular pathways mapped to each Key Event and approved in the molAOP Builder (snapshot 2026-08-13). The source AOP was developed in a non-human species; the mapped molecular pathways are human.

Linked pathways: Apoptosis; Apoptosis modulation and signaling; Aryl hydrocarbon receptor response to main mediators PAH and TCDD; Aryl hydrocarbon receptor pathway; Cell cycle; ncRNAs in Wnt signaling in hepatocellular carcinoma; Hallmark of cancer: sustaining proliferative signaling
Notes on components:
- [Apoptosis]: molAOP Builder mapping: high confidence, responsive connection; assessment relationship=responsive, basis=known, specificity=specific, coverage=keysteps; approved 2026-07-29T16:50:35.553445
- [Apoptosis modulation and signaling]: molAOP Builder mapping: high confidence, responsive connection; assessment relationship=responsive, basis=known, specificity=specific, coverage=keysteps; approved 2026-07-29T16:50:38.016121
- [Aryl hydrocarbon receptor response to main mediators PAH and TCDD]: molAOP Builder mapping: high confidence, causative connection; assessment relationship=causative, basis=known, specificity=specific, coverage=keysteps; approved 2026-07-29T16:51:24.932539
- [Aryl hydrocarbon receptor pathway]: molAOP Builder mapping: high confidence, causative connection; assessment relationship=causative, basis=known, specificity=specific, coverage=keysteps; approved 2026-07-29T16:51:24.932455
- [Cell cycle]: molAOP Builder mapping: medium confidence, responsive connection; assessment relationship=responsive, basis=possible, specificity=includes, coverage=keysteps; approved 2026-07-29T16:50:32.839555
- [ncRNAs in Wnt signaling in hepatocellular carcinoma]: molAOP Builder mapping: medium confidence, responsive connection; assessment relationship=responsive, basis=possible, specificity=includes, coverage=minor; approved 2026-07-29T16:50:26.601649
- [Hallmark of cancer: sustaining proliferative signaling]: molAOP Builder mapping: medium confidence, responsive connection; assessment relationship=responsive, basis=likely, specificity=includes, coverage=minor; approved 2026-07-29T16:50:29.048159
References:
- Martens M et al. (2022) Providing Adverse Outcome Pathways from the AOP-Wiki in a Semantic Web Format to Increase Usability and Accessibility of the Content Appl In Vitro Toxicol. PMID 35388368
- Martens M et al. (2018) Introducing WikiPathways as a Data-Source to Support Adverse Outcome Pathways for Regulatory Risk Assessment of Chemicals and Nanomaterials Front Genet. PMID 30622555